EC 3.4.23.3: gastricsin

Other names: pepsin C
Class: Hydrolases (EC 3.-.-.-) > Acting on peptide bonds (peptidases) (EC 3.4.-.-) > Aspartic endopeptidases (EC 3.4.23.-)
Reaction catalysed:
- More restricted specificity than pepsin A, but shows preferential cleavage at Tyr-|-Xaa bonds. High activity on hemoglobin
Comments:
- Formed from progastricsin, apparently in the gastric juice of most vertebrates.
- In addition to the fundus, progastricsin is also secreted in antrum and proximal duodenum.
- Seminal plasma contains a zymogen that is immunologically identical with progastricsin.
- Belongs to peptidase family A1.
- Formerly EC 3.4.4.22.

Swiss-Prot proteins (11 in 11 organisms):
- Callithrix jacchus (White-tufted-ear marmoset) (Simia Jacchus): PGC (Q9N2D3)
- Cavia porcellus (Guinea pig): PGC (Q64411)
- Homo sapiens (Human): PGC (P20142)
- Macaca fuscata fuscata (Japanese macaque): PGC (P03955)
- Mus musculus (Mouse): Pgc (Q9D7R7)
- Oryctolagus cuniculus (Rabbit): PGC (Q9GMY2)
- Rattus norvegicus (Rat): Pgc (P04073)
- Rhinolophus ferrumequinum (Greater horseshoe bat): PGC (Q9GMY3)
- Sorex unguiculatus (Long-clawed shrew): PGC (Q9GMY4)
- Suncus murinus (Asian house shrew) (Musk shrew): PGC (P81498)
- Sus scrofa (Pig): PGC (P30879)
